# CEP-11981
Type: synthetic organic

Targets:
- BLK proto-oncogene, Src family tyrosine kinase [BLK] (inhibitor, inhibition; pIC50 8.1; human; PMID 22148921)
- fibroblast growth factor receptor 1 [FGFR1] (inhibitor, inhibition; pIC50 7.9; human; PMID 22148921)
- fms related receptor tyrosine kinase 1 [FLT1] (inhibitor, inhibition; pIC50 8.5; human; PMID 22148921)
- kinase insert domain receptor [KDR] (inhibitor, inhibition; pIC50 8.4; human; PMID 22148921)
- mitogen-activated protein kinase kinase kinase 7 [MAP3K7] (inhibitor, inhibition; pIC50 7.8; human; PMID 22148921)
- neurotrophic receptor tyrosine kinase 1 [NTRK1] (inhibitor, inhibition; pIC50 8.5; human; PMID 22148921)
- neurotrophic receptor tyrosine kinase 2 [NTRK2] (inhibitor, inhibition; pIC50 8.3; human; PMID 22148921)
- ret proto-oncogene [RET] (inhibitor, inhibition; pIC50 8.3; human; PMID 22148921)
- serine/threonine kinase 3 [STK3] (inhibitor, inhibition; pIC50 7.7; human; PMID 22148921)
- TEK receptor tyrosine kinase [TEK] (inhibitor, inhibition; pIC50 7.6; human; PMID 22148921)